SynGO synapse annotation of Drd4
GO-CAM causal activity model. Organism: Mus musculus.
Rationale: Fig.3: "D4R null mice lack NRG-1β and TPS-mediated LTP depotentation" Fig.4: 'Stimulation of D4R, but not D2/D3Rs, depotentiates LTP at SC-CA1 glutamatergic synapses" Fig.5: "Activation of D4R promotes the internalization of GluR1-containing AMPARs in dissociated hippocampal neurons". Experimental description: "reparation of acute hippocampal slices (300 μm) and recordings from 4-6 weeks old male C57BL/6J mice (Jackson Laboratories, MA) and D4R mutants (28), "
Gene products: Drd4

Annotated activities:
1. activity of Drd4 [cell-based assay, confocal microscopy, knockout, patch-clamp recording, pharmacological assay: PMID 18832154]
   part of: regulation of postsynaptic neurotransmitter receptor internalization (occurs in glutamatergic synapse (part of hippocampal formation)) [PMID 18832154]